Aurintricarboxylic Acid
Mus musculus, Comparative Toxicogenomics Database, MeSH D001312

Effects on cell and tissue processes:
- Aurintricarboxylic Acid inhibits the reaction [Glucose results in increased apoptotic process], in Insulin-Secreting Cells, Cells, Cultured (PMID 9837930)
- Aurintricarboxylic Acid results in decreased glucose 6-phosphate metabolic process, in Liver, Hepatocytes, Cells, Cultured (PMID 31974165)
- Aurintricarboxylic Acid results in decreased glucose metabolic process, in Liver, Hepatocytes, Cells, Cultured (PMID 31974165)
- [Aurintricarboxylic Acid results in decreased glucose metabolic process] which results in decreased Glucose, in Liver, Hepatocytes, Cells, Cultured (PMID 31974165)
- Aurintricarboxylic Acid results in increased negative regulation of hexokinase activity, in Liver, Hepatocytes, Cells, Cultured (PMID 31974165)
- [Aurintricarboxylic Acid results in increased negative regulation of hexokinase activity] which results in decreased phosphofructokinase activity, in Liver, Hepatocytes, Cells, Cultured (PMID 31974165)
- [[Aurintricarboxylic Acid results in increased negative regulation of hexokinase activity] which results in decreased phosphofructokinase activity] which results in decreased abundance of Adenosine Triphosphate, in Liver, Hepatocytes, Cells, Cultured (PMID 31974165)
- [[Aurintricarboxylic Acid results in increased negative regulation of hexokinase activity] which results in decreased phosphofructokinase activity] which results in decreased abundance of Glyceraldehyde 3-Phosphate metabolite, in Liver, Hepatocytes, Cells, Cultured (PMID 31974165)
- [[Aurintricarboxylic Acid results in increased negative regulation of hexokinase activity] which results in decreased phosphofructokinase activity] which results in increased abundance of Glucose-6-Phosphate, in Liver, Hepatocytes, Cells, Cultured (PMID 31974165)
- Aurintricarboxylic Acid inhibits the reaction [[fructose 2,6-diphosphate results in increased positive regulation of hexokinase activity] which results in increased phosphofructokinase activity], in Liver, Hepatocytes, Cells, Cultured (PMID 31974165)
- Aurintricarboxylic Acid inhibits the reaction [fructose 2,6-diphosphate results in increased positive regulation of hexokinase activity], in Liver, Hepatocytes, Cells, Cultured (PMID 31974165)
